An enzyme class
Reactions measured:
- H2O + Pseudouridine 5'-phosphate <-> Phosphate + Pseudouridine
- H2O + Adenosine 3'-phosphate <-> Phosphate + Adenosine
- H2O + Fructose 1,6-bisphosphate <-> Phosphate + Fructose 6-phosphate
- H2O + Fructose 6-phosphate <-> Phosphate + Fructose
- H2O + UMP <-> Phosphate + Uridine
- H2O + Riboflavin-5-phosphate <-> Phosphate + Riboflavin

EC 3.1.3.96, pseudouridine 5'-phosphatase (SABIO-RK enzyme)
Class: Hydrolases > Acting on ester bonds > Phosphoric monoester hydrolases